Caption: Asparagine and aspartate hydroxylation reactions mediated by αKG-NHFe enzymes. (A) L-Asn 136 hydroxylation is catalyzed by AsnO, to generate the building block 137 for CDA 138 biosynthesis. (B) Biosynthetic pathway of ectoine 144. The hydroxylation of ectoine 144 to hydroxylectoine 145 is mediated by an αKG-dependent EctD.
Paper: Recent Examples of α-Ketoglutarate-Dependent Mononuclear Non-Haem Iron Enzymes in Natural Product Biosyntheses. Shu-Shan Gao, et al. Nat Prod Rep. 2018 Aug 15;35(8):792-837. PMC6093783, F13
Pathway figure: Asparagine and aspartate hydroxylation reactions mediated by AKG-NHFe enzymes
